Sulfoquinovose degradation, beta-sulfoquinovose => isethionate
KEGG module M01052
Type: Pathway module

## Reaction steps
Step 1: 6-Sulfo-beta-D-quinovose => 6-Deoxy-6-sulfo-D-fructose. 6-Sulfo-beta-D-quinovose <=> 6-Deoxy-6-sulfo-D-fructose (R10765, EC 5.3.1.31); catalysed by sulfoquinovose isomerase (sqvD, K28652).
Step 2: 6-Deoxy-6-sulfo-D-fructose => 4-Deoxy-4-sulfo-D-erythrose + D-Xylulose 5-phosphate. 6-Deoxy-6-sulfo-D-fructose + D-Glyceraldehyde 3-phosphate <=> D-Xylulose 5-phosphate + 4-Deoxy-4-sulfo-D-erythrose (R13000, EC 2.2.1.15); catalysed by 6-deoxy-6-sulfo-D-fructose transketolase subunit SqwG (sqwG, K28644), 6-deoxy-6-sulfo-D-fructose transketolase subunit SqwH (sqwH, K28645).
Step 3: 4-Deoxy-4-sulfo-D-erythrose => 4-Deoxy-4-sulfo-D-erythrulose. 4-Deoxy-4-sulfo-D-erythrose <=> 4-Deoxy-4-sulfo-D-erythrulose (R13008, EC 5.3.1.37); catalysed by 4-deoxy-4-sulfo-D-erythrose isomerase (sqwI, K28646).
Step 4: 4-Deoxy-4-sulfo-D-erythrulose => Sulfoacetaldehyde + D-Xylulose 5-phosphate. 4-Deoxy-4-sulfo-D-erythrulose + D-Glyceraldehyde 3-phosphate <=> D-Xylulose 5-phosphate + Sulfoacetaldehyde (R13001, EC 2.2.1.15); catalysed by 6-deoxy-6-sulfo-D-fructose transketolase subunit SqwG (sqwG, K28644), 6-deoxy-6-sulfo-D-fructose transketolase subunit SqwH (sqwH, K28645).
Step 5: Sulfoacetaldehyde => 2-Hydroxyethanesulfonate. 2-Hydroxyethanesulfonate + NAD+ <=> Sulfoacetaldehyde + NADH + H+ (R13009, EC 1.1.1.433); catalysed by sulfoacetaldehyde reductase (NADH) (sarD, tauF, K25985).

## Required orthologs, block by block
Step 1: sulfoquinovose isomerase (sqvD, K28652)
Step 2: complex of 6-deoxy-6-sulfo-D-fructose transketolase subunit SqwG (sqwG, K28644) + 6-deoxy-6-sulfo-D-fructose transketolase subunit SqwH (sqwH, K28645)
Step 3: 4-deoxy-4-sulfo-D-erythrose isomerase (sqwI, K28646)
Step 4: sulfoacetaldehyde reductase (NADH) (sarD, tauF, K25985)

## Logical definition
K28652 K28644+K28645 K28646 K25985

## Pathways
- Sulfoquinovose metabolism (map00566)
- Metabolic pathways (map01100)
